# RBBP7
Type: protein
Organism: Homo sapiens
Identifier: Q16576
Protein name: Histone-binding protein RBBP7

Curated causal relations that act on it:
- AMPK (complex: PRKAB2, PRKAG1, PRKAA2, PRKAA1, PRKAG3, PRKAG2, PRKAB1) up-regulates the activity of RBBP7 by phosphorylation at Ser314 (LKLHTFEsHKDEIFQ).
  Evidence (PMID 28143904; in vitro): AMPK increased HAT1 activity through phosphorylation of HAT1-Ser190 and RBBP7-Ser314  interaction between RBBP7 and HAT1 is required for acetyltransferase activity
- PRKAA1 (5'-AMP-activated protein kinase catalytic subunit alpha-1) up-regulates the activity of RBBP7 by phosphorylation at Ser314 (LKLHTFEsHKDEIFQ).
  Evidence (PMID 28143904; in vitro): AMPK increased HAT1 activity through phosphorylation of HAT1-Ser190 and RBBP7-Ser314  interaction between RBBP7 and HAT1 is required for acetyltransferase activity